Organism: Homo sapiens

Ligands in cell-cell communication lists:
1. GRN (Progranulin): listed by Qiao 2014
2. HMGB1 (High mobility group protein B1): listed by Qiao 2014

Receptor: HSPA1A
Protein name: Heat shock 70 kDa protein 1A